An enzyme

This enzyme is Transferred to 1.14.13.208.
EC 1.14.12.21
Class: Oxidoreductases > Acting on paired donors, with incorporation or reduction of molecular oxygen > With NADH or NADPH as one donor, and incorporation of two atoms of oxygen into the other donor

[Comment]
  Transferred entry: benzoyl-CoA 2,3-dioxygenase. Now EC 1.14.13.208, benzoyl-CoA 2,3-epoxidase

[History]
  EC 1.14.12.21 created 2010, deleted 2015
